Regulator: SQSTM1
Type: protein
Organism: Homo sapiens
Identifier: Q13501
Protein name: Sequestosome-1

Targets:
- SQSTM1 up-regulates the quantity of WDFY3 by binding. PMID 20168092
- SQSTM1 destabilizes SOD1 by binding. PMID 19765191
- SQSTM1 destabilizes KEAP1 by ubiquitination. PMID 39534872